Regulon: xylR regulon
Organism: Escherichia coli str. K-12 substr. MG1655
Source: Abasy Atlas
Regulator gene: b3569, DNA-binding transcriptional dual regulator XylR

Activated targets (7):
- xylR (b3569), XylR transcriptional activator: strong evidence
- xylH (b3568), xylose ABC transporter - membrane subunit: strong evidence
- xylA (b3565), XylA: strong evidence
- xylB (b3564), xylulokinase: strong evidence
- xylE (b4031), xylose:H+ symporter: strong evidence
- xylG (b3567), xylose ABC transporter - ATP binding subunit: strong evidence
- xylF (b3566), xylose ABC transporter - periplasmic binding protein: strong evidence

Repressed targets (1):
- araC (b0064), AraC: strong evidence
